SynGO synapse annotation of Cacna1h
GO-CAM causal activity model. Organism: Mus musculus.
Rationale: Used antibodies to CaV3.2 to examine the localization of CaV3 in wild-type entorhinal cortex. The antibody to Cav3 was visualized by a silver-intensified immunogold reaction. CaV3.2 immunogold particles were present on asymmetrical synaptic terminals (Fig. 6a) in sections obtained from three wild-type mice. No CaV3.2 signal was identified on sections obtained from three CaV3.2-/- mice under either electron (Fig. 6a) or light microscopy (Supplementary Fig. 9). 27/4/2017 Pim - Authors state: "HCN1 and CaV3.2 colabeling was noticeable on spines and dendrites as well (Supplementary Fig. 8).". Experimental description: Entorhinal-hippocampal slices were obtained from 8-9-week-old CaV3.2-/- and wild-type mice. Post antibody labeling, fixation and embedding, regions of interest were cut as 70-90-nm-thick sections using an ultramicrotome.
Gene products: Cacna1h

Annotated activities:
1. activity of Cacna1h [electron microscopy, immunodetection assay: PMID 21358644]
   occurs in: postsynaptic membrane (part of glutamatergic synapse (part of cerebral cortex)) [PMID 21358644]